# Igsf11
Organism: Mus musculus
Protein name: Immunoglobulin superfamily member 11

Ligands in cell-cell communication lists:
1. A0A171EBK7: listed by OmniPath ligrecextra; PMID 32589946
2. Vsir (V-type immunoglobulin domain-containing suppressor of T-cell activation): listed by CellChatDB v2; VISTA signalling; cell-cell contact; KEGG: mmu04514